MNXR96687: 5alpha-cholest-7-en-3beta-ol delta7-delta8-isomerase

Reaction: 5alpha-cholest-8-en-3beta-ol (MNXM2494) = lathosterol (MNXM810)
Mass and charge balanced.
Compounds:
- 5alpha-cholest-8-en-3beta-ol (MNXM2494; chebi:16608), C27H46O, charge 0, SMILES CC(C)CCC[C@@H](C)[C@H]1CC[C@H]2C3=C(CC[C@]12C)[C@@]1(C)CC[C@H](O)C[C@@H]1CC3
- lathosterol (MNXM810; chebi:17168), C27H46O, charge 0, SMILES CC(C)CCC[C@@H](C)[C@H]1CC[C@H]2C3=CC[C@H]4C[C@@H](O)CC[C@]4(C)[C@H]3CC[C@]12C
EC numbers: 5.3.3.5 (cholestenol Delta-isomerase)

The same reaction in each source database:
- BiGG CHLSTD78I (5alpha-cholest-7-en-3beta-ol delta7-delta8-isomerase): 5alpha-Cholest-7-en-3beta-ol = 5alpha-cholest-8-en-3beta-ol
- BiGG EBP2r (3-beta-hydroxysteroid-delta(8),delta(7)-isomerase): 5alpha-Cholest-7-en-3beta-ol = 5alpha-cholest-8-en-3beta-ol
- KEGG R03353 (5alpha-cholest-7-en-3beta-ol delta7-delta8-isomerase): Lathosterol <=> 5alpha-Cholest-8-en-3beta-ol
- MetaCyc RXN66-25: lathosterol <=> zymostenol
- Rhea 15281: lathosterol = 5alpha-cholest-8-en-3beta-ol
- ModelSEED rxn02407 (5alpha-Cholest-7-en-3beta-ol delta7-delta8-isomerase; R03353; cholestenol delta-isomerase; delta7-cholestenol delta7-delta8-isomerase): Lathosterol = Zymostenol
- ModelSEED rxn38674 (RXN66-25.e; 5alpha-Cholest-7-en-3beta-ol delta7-delta8-isomerase; cholestenol delta-isomerase; delta7-cholestenol delta7-delta8-isomerase): Lathosterol = Zymostenol
- ModelSEED rxn38675 (RXN66-25.r; 5alpha-Cholest-7-en-3beta-ol delta7-delta8-isomerase; cholestenol delta-isomerase; delta7-cholestenol delta7-delta8-isomerase): Lathosterol = Zymostenol
- VMH EBP2r: 5alpha-cholest-8-en-3beta-ol => 5alpha-cholest-7-en-3beta-ol
- VMH RE3136C: 5alpha-cholest-8-en-3beta-ol => 5alpha-cholest-7-en-3beta-ol
- VMH r1381: 5alpha-cholest-7-en-3beta-ol => 5alpha-cholest-8-en-3beta-ol
